3-O-[beta-D-galactosyl-(1->2)-beta-D-glucuronosyl]-quillate + UDP-alpha-D-xylose = 3-O-{beta-D-Xyl-(1->3)-[beta-D-Gal-(1->2)]-beta-D-GlcA}-quillate + UDP + H(+)
Rhea reaction RHEA:85039

Left side:
- 3-O-[beta-D-galactosyl-(1->2)-beta-D-glucuronosyl]-quillate [3-O-[β-D-galactosyl-(1→2)-β-D-glucuronosyl]-quillate]: CHEBI:234160; formula C42H62O16, charge -2; SMILES CC1(C)CC[C@]2(C(=O)[O-])[C@H](O)C[C@]3(C)C(=CC[C@@H]4[C@@]5(C)CC[C@H](O[C@@H]6O[C@H](C(=O)[O-])[C@@H](O)[C@H](O)[C@H]6O[C@@H]6O[C@H](CO)[C@H](O)[C@H](O)[C@H]6O)[C@@](C)(C=O)[C@@H]5CC[C@]43C)[C@@H]2C1
- UDP-alpha-D-xylose [UDP-α-D-xylose(2−)]: CHEBI:57632; formula C14H20N2O16P2, charge -2; SMILES O=c1ccn([C@@H]2O[C@H](COP(=O)([O-])OP(=O)([O-])O[C@H]3OC[C@@H](O)[C@H](O)[C@H]3O)[C@@H](O)[C@H]2O)c(=O)[nH]1
Right side:
- 3-O-{beta-D-Xyl-(1->3)-[beta-D-Gal-(1->2)]-beta-D-GlcA}-quillate [3-O-(β-D-Xyl-(1→3)-[β-D-Gal-(1→2)]-β-D-GlcA)-quillate]: CHEBI:234161; formula C47H70O20, charge -2; SMILES CC1(C)CC[C@]2(C(=O)[O-])[C@H](O)C[C@]3(C)C(=CC[C@@H]4[C@@]5(C)CC[C@H](O[C@@H]6O[C@H](C(=O)[O-])[C@@H](O)[C@H](O[C@@H]7OC[C@@H](O)[C@H](O)[C@H]7O)[C@H]6O[C@@H]6O[C@H](CO)[C@H](O)[C@H](O)[C@H]6O)[C@@](C)(C=O)[C@@H]5CC[C@]43C)[C@@H]2C1
- UDP [UDP(3−)]: CHEBI:58223; formula C9H11N2O12P2, charge -3; SMILES O=c1ccn([C@@H]2O[C@H](COP(=O)([O-])OP(=O)([O-])[O-])[C@@H](O)[C@H]2O)c(=O)[nH]1
- H(+) [hydron]: CHEBI:15378; formula H, charge 1; SMILES [H+]
Reaction SMILES (left to right): [H][C@]12CC=C3[C@]4([H])CC(C)(C)CC[C@]4(C(=O)[O-])[C@H](O)C[C@@]3(C)[C@]1(C)CC[C@]1([H])[C@]2(C)CC[C@H](O[C@@H]2O[C@H](C(=O)[O-])[C@@H](O)[C@H](O)[C@H]2O[C@@H]2O[C@H](CO)[C@H](O)[C@H](O)[C@H]2O)[C@@]1(C)C=O.O=C1C=CN([C@@H]2O[C@H](COP(=O)([O-])OP(=O)([O-])O[C@H]3OC[C@@H](O)[C@H](O)[C@H]3O)[C@@H](O)[C@H]2O)C(=O)N1>>[H][C@]12CC=C3[C@]4([H])CC(C)(C)CC[C@]4(C(=O)[O-])[C@H](O)C[C@@]3(C)[C@]1(C)CC[C@]1([H])[C@]2(C)CC[C@H](O[C@@H]2O[C@H](C(=O)[O-])[C@@H](O)[C@H](O[C@@H]3OC[C@@H](O)[C@H](O)[C@H]3O)[C@H]2O[C@@H]2O[C@H](CO)[C@H](O)[C@H](O)[C@H]2O)[C@@]1(C)C=O.O=C1C=CN([C@@H]2O[C@H](COP(=O)([O-])OP(=O)([O-])[O-])[C@@H](O)[C@H]2O)C(=O)N1.[H+]
Status: approved, chemically balanced.
Cross-references: KEGG R13153

Enzymes curated in Swiss-Prot (1 proteins, 1 organisms):
- Saponaria officinalis (Common soapwort) (Lychnis saponaria): UGT73CC6, UDP-glucosyl transferase 73CC6 (A0AAW1J9R8; physiological direction left-to-right; experimental; PMID:39043959)

Literature: PMID:36952412, PMID:39043959
